MNXR154687: Alternative oxidase, mitochondria

Reaction: 2 ubiquinol-9 + O2 = 2 ubiquinone-9 + 2 H2O
Mass and charge balanced.
Compounds:
- ubiquinol-9 (MNXM1094084; chebi:84424), C54H84O4, charge 0, SMILES COC1=C(O)C(C)=C(C/C=C(\C)CC/C=C(\C)CC/C=C(\C)CC/C=C(\C)CC/C=C(\C)CC/C=C(\C)CC/C=C(\C)CC/C=C(\C)CCC=C(C)C)C(O)=C1OC
- O2 (MNXM735438; chebi:15379), O2, charge 0, SMILES O=O
- ubiquinone-9 (MNXM1363635; chebi:18160), C54H82O4, charge 0, SMILES COC1=C(OC)C(=O)C(C/C=C(\C)CC/C=C(\C)CC/C=C(\C)CC/C=C(\C)CC/C=C(\C)CC/C=C(\C)CC/C=C(\C)CC/C=C(\C)CCC=C(C)C)=C(C)C1=O
- H2O (WATER; mnx:WATER), H2O, charge 0, SMILES [H]O[H]
EC numbers: 1.10.3.11 (ubiquinol oxidase (non-electrogenic))

The same reaction in each source database:
- BiGG AOX_m (Alternative oxidase, mitochondria): 2 H2O H2O + 2 Ubiquinone-9 = O2 O2 + 2 Ubiquinol-9
- ModelSEED rxn37155 (cyanide-insensitive oxidase; RXN-12352.c.metaexp.CPD-9957_UBIQUINONE-9; cytochrome bd-II oxidase; plant alternative oxidase; ubiquinol oxidase; ubiquinol:O2 oxidoreductase (non-electrogenic)): O2 + 2 ubiquinol(9) = 2 H2O + 2 Ubiquinone-9
- ModelSEED rxn37158 (cyanide-insensitive oxidase; RXN-12352.p.metaexp.CPD-9957_UBIQUINONE-9; cytochrome bd-II oxidase; plant alternative oxidase; ubiquinol oxidase; ubiquinol:O2 oxidoreductase (non-electrogenic)): O2 + 2 ubiquinol(9) = 2 H2O + 2 Ubiquinone-9
